FZD3: pathway-derived functional interactions
Reactome functional interaction network. Organism: Homo sapiens.

FZD3 acts on [catalysis] CTNNB1, DVL1, DVL2, DVL3.
FZD3 inhibits (-) and is acted on by [activation, inhibition, same complex, shared input] WNT1, WNT10B, WNT7A.
FZD3 is functionally linked, without direction, to [same complex, shared input] GNAO1, GNAT2, GNB1, GNG2, LRP5, LRP6, SCRIB, VANGL2, WNT10A, WNT11, WNT16, WNT2, WNT2B, WNT3, WNT3A, WNT4, WNT5A, WNT5B, WNT6, WNT7B, WNT8A, WNT8B, WNT9A, WNT9B.